RHEA:76875: hexan-2-amine + NAD(+) + H2O = hexan-2-one + NH4(+) + NADH + H(+)

Left side:
- hexan-2-amine [hexan-2-aminium]: CHEBI:195475; formula C6H16N, charge 1; SMILES CCCCC(C)[NH3+]
- NAD(+) [NAD(1−)]: CHEBI:57540; formula C21H26N7O14P2, charge -1; SMILES NC(=O)c1ccc[n+]([C@@H]2O[C@H](COP(=O)([O-])OP(=O)([O-])OC[C@H]3O[C@@H](n4cnc5c(N)ncnc54)[C@H](O)[C@@H]3O)[C@@H](O)[C@H]2O)c1
- H2O [water]: CHEBI:15377; formula H2O, charge 0; SMILES O
Right side:
- hexan-2-one [2-Oxohexane]: CHEBI:89206; formula C6H12O, charge 0; SMILES CCCCC(C)=O
- NH4(+) [ammonium]: CHEBI:28938; formula H4N, charge 1; SMILES [NH4+]
- NADH [NADH(2−)]: CHEBI:57945; formula C21H27N7O14P2, charge -2; SMILES NC(=O)C1=CN([C@@H]2O[C@H](COP(=O)([O-])OP(=O)([O-])OC[C@H]3O[C@@H](n4cnc5c(N)ncnc54)[C@H](O)[C@@H]3O)[C@@H](O)[C@H]2O)C=CC1
- H(+) [hydron]: CHEBI:15378; formula H, charge 1; SMILES [H+]
Reaction SMILES (left to right): CCCCC(C)[NH3+].NC(=O)C1=CC=C[N+]([C@@H]2O[C@H](COP(=O)([O-])OP(=O)([O-])OC[C@H]3O[C@@H](N4C=NC5=C4N=CN=C5N)[C@H](O)[C@@H]3O)[C@@H](O)[C@H]2O)=C1.[H]O[H]>>CCCCC(C)=O.[H][N+]([H])([H])[H].NC(=O)C1=CN([C@@H]2O[C@H](COP(=O)([O-])OP(=O)([O-])OC[C@H]3O[C@@H](N4C=NC5=C4N=CN=C5N)[C@H](O)[C@@H]3O)[C@@H](O)[C@H]2O)C=CC1.[H+]
Status: approved, chemically balanced.
Comment: Published in: Itoh, N., Yachi, C. and Kudome, T. Determining a novel NAD+-dependent amine dehydrogenase with a broad substrate range from Streptomyces virginiae IFO 12827: purification and characterization. Journal of Molecular Catalysis B: Enzymatic 10 (2000) 281–290. DOI:10.1016/S1381-1177(00)00111-9
Specific form of: a secondary alkyl amine + NAD(+) + H2O = a ketone + NH4(+) + NADH + H(+) (RHEA:74175)

Enzymes curated in Swiss-Prot (1 proteins, 1 organisms):
- Streptomyces virginiae (Streptomyces cinnamonensis): ADK75_29445, Amine dehydrogenase (A0A0L8M630; experimental)
